Heterologous effects of infant BCG vaccination: potential mechanisms of immunity
Heterologous effects of infant BCG vaccination: potential mechanisms of immunity. Egle Butkeviciute, et al. Future Microbiol. 2018 Aug;13(10):1193-1208. PMC6190278, F1

BCG training of human monocytes in vitro or by vaccination increases their surface marker expression and cytokine production in response to heterologous antigen stimulation [,]. In monocytes, these changes are regulated by metabolic shift from oxidative phosphorylation to glycolysis and histone modifications [], with increased frequency of permissive H3K4me3 and reduced presence of inhibitory H3K9me3 at the promoters of cytokine, receptor and metabolic pathway component encoding genes [,,]. The left side of the diagram depicts model innate immune cells prior to the BCG training and the right side – post-training. Enhanced cytokine production post-training is indicated by arrows. Heterologous microorganism – secondary, nonmycobacterial infectious agent.+ BCG – in vitro or in vivo cell training with BCG.TLR4: Toll-like receptor 4; H3K4me3: Trimethylation of lysine at position 4 on histone 3; H3K9me3: Trimethylation of lysine at position 9 on histone 3.

Automatic matches of the figure's words to Homo sapiens gene names (unchecked): TLR4, CD14, EGF, CD69, MTOR
